Reactions and enzymes of one metabolic pathway
-  (EC 2.3.1): S-adenosyl-L-methionine + decanoyl-CoA = 3-aminotridec-2-en-4-one + coenzyme A + S-methyl-5'-thioadenosine + CO2
   note: natural substrates
   ids: MetaCyc RXN-16241
-  (EC 1.1.1): CAI-1 + NADP+ = tridecane-3,4-dione + NADPH + H+
   note: natural substrates
   ids: MetaCyc RXN-16242
-  (EC 3.5.99): 3-aminotridec-2-en-4-one + H2O = tridecane-3,4-dione + ammonium
   note: natural substrates
   ids: MetaCyc RXN-16240
Gene names in square brackets are Swiss-Prot proteins with that EC number.

Pathway: autoinducer CAI-1 biosynthesis (MetaCyc pathway; reactions matched in BKMS-react)